Automatic matches of the figure's words to Homo sapiens gene names (unchecked): JAK3, STAT3, STAT4, JAK2, TYK2, STAT1, STAT6, JAK1, STAT2

Caption: The JAK-STAT signaling pathway. The JAK-STAT pathway transmits signals from extracellular ligands (e.g., cytokines: IL-2, IL-3, IL-4, IL-5, IL-6, IL-7, IL-9, IL-10, IL-11, IL-12, IL-13, IL-15, IL-20, IL-21, IL-22, IL-23, IL-24, IL27, IL-31, IFNα, IFNβ, IFNγ, IFNλ, GM-CSF, G-CSF, leptin; hormones: EPO, PRL, GH, TPO; growth factors: EGF, insulin, FGF, PDGF, VEGF) through an intracellular signaling cascade to the transcriptional machinery in the nucleus. Ligand-binding leads to a conformational change of the receptor and the activation of receptor-associated JAKs by autophosphorylation and/or transphosphorylation and subsequently the phosphorylation of the receptor tyrosine residues. This in turn provides a docking site for the STAT proteins and leads to their JAK-mediated phosphorylation. Activated STATs translocate as either homo- or heterodimers to the nucleus and regulate gene transcription. Then, expressed SOCS proteins act via negative feedback circuits by interacting competitively with receptors. JAK (Janus kinase), P (phosphorylation), STAT (signal transducer and activator of transcription, SOCS (suppressors of cytokine signaling), TYK2 (tyrosine kinase 2).
Paper: The Ups and Downs of STAT Inhibition in Acute Myeloid Leukemia. Bernhard Moser, et al. Biomedicines. 2021 Aug;9(8):1051. PMC8392322, F1
Pathway figure: Ups and Downs of STAT Inhibition in Acute Myeloid Leukemia
